2,3-dimethylsuccinic acid
organism not stated, Comparative Toxicogenomics Database, MeSH C033831

2,3-dimethylsuccinic acid results in decreased activity of protein:
- SLC13A3 (PMID 21856646)
